Organism: Saccharomyces cerevisiae S288C
Source: YHTP2008, clusters from affinity purification and mass spectrometry

Subunits:
- SRP101
- SRP102

Related known complex: signal recognition particle receptor (SR) complex

Complex: High-throughput cluster 297